Caption: (A) During normal cell growth, Kre5p serves as a chaperone cycle member for the proper folding of N-linked glycoprotein required for the cell wall synthesis in ER. (B) CgKRE5 repression induces CWI and UPR. The calcineurin pathway acts as a coordinating role for maintaining an appropriate chitin content in CgKRE5 repression-mediated CWI. (C) FK-506 prevents the calcineurin pathway and induces an imbalance in cell wall structure.
Paper: KRE5 Suppression Induces Cell Wall Stress and Alternative ER Stress Response Required for Maintaining Cell Wall Integrity in Candida glabrata. Yutaka Tanaka, et al. PLoS One. 2016;11(8):e0161371. PMC4993462, Fig 8
Pathway figure: KRE5 Suppression Induces Cell Wall Stress and Alternative ER Stress Response Required for Maintaining Cell Wall Integrity in Candida glabrata
